Curated chemical-gene interactions, Comparative Toxicogenomics Database
Organism: Cricetinae

The compound binds to protein:
- ADRA1B (PMID 7536677)

Interactions in context:
- the compound binds to and results in decreased activity of ADRA1B protein (PMID 11191834)

Compound: Tamsulosin (MeSH D000077409)
